MNXR166468: geranylgeraniol 18-hydroxylase

Reaction: reduced [NADPH--hemoprotein reductase] (MNXM1090405) + (2E,6E,10E)-geranylgeraniol (MNXM1101171) + O2 (MNXM735438) = oxidized [NADPH--hemoprotein reductase] (MNXM1090406) + plaunotol (MNXM5278) + H2O (WATER)
Not balanced or not checked.
EC numbers: 1.14.14.146 (geranylgeraniol 18-hydroxylase)

The same reaction in each source database:
- Rhea 26233: (2E,6E,10E)-geranylgeraniol + reduced [NADPH--hemoprotein reductase] + O2 = plaunotol + oxidized [NADPH--hemoprotein reductase] + H2O + H(+)
